3-Butyn-1-al (cpd03664) in ModelSEED biochemistry

formula C4H4O, charge 0, mass 68.0; SMILES C#CCC=O; InChIKey OGQNOIVDVXRWRE-UHFFFAOYSA-N

Synonyms: 3-butynal; but-3-ynal

KEGG C06145; ChEBI 28180

Consumed in:
- H2O + NAD + 3-Butyn-1-al => NADH + 2 H+ + 3-Butynoate (rxn03468, EC 1.2.1.3)
- H2O + Pyrroloquinoline-quinone + 3-Butyn-1-al => H+ + PQQH2 + 3-Butynoate (rxn03469, EC 1.2.99.3)
- PQQH2 + 3-Butyn-1-al <=> Pyrroloquinoline-quinone + 3-Butyn-1-ol (rxn03470)